Drug: Lumiliximab (USAN/INN)
KEGG drug D06463
Also called: Gomiliximab (USAN)

[Properties]
* Formula: C6850H10656N1824O2106S50
* Exact mass: 153764.8843
* Mol weight: 153860.21
* Type: Monoclonal antibody

[Efficacy]
* Antiallergic, Antiasthmatic, Antineoplastic, Anti-CD23 antibody

[Targets]
* CD23

[Pathways of the targets]
* Hematopoietic cell lineage (hsa04640)

[Classification]
* Target-based classification of drugs > Cell surface molecules and ligands > Other cell surface molecules > CD molecules > CD23

[Comment]
* Treatment of allergic asthma, allergic rhinitis, and chronic lymphocytic leukemia

[Cross-references]
* CAS: 357613-86-6
* PubChem: 47208119
* » Japanese version   » Back
